Serpinb3c (MGI:MGI:1277952)
GO-CAM causal activity model. Organism: Mus musculus.

Annotated activities:
- Serpinb3c has protein binding; input Bmerb1 [physical interaction: PMID 11591653]
- Serpinb3c has serine-type endopeptidase inhibitor activity [direct assay: PMID 9828132]